L-methionine biosynthesis via salvage pathway in Thermosipho africanus (strain TCF52B)

Class: Amino-acid biosynthesis

Sub-pathway: L-methionine from S-methyl-5-thio-alpha-D-ribose 1-phosphate
Step 1 of 6: Methylthioribose-1-phosphate isomerase, gene mtnA (THA_488), UniProt B7IFW5, EC 5.3.1.23
  5-(methylsulfanyl)-alpha-D-ribose 1-phosphate = 5-(methylsulfanyl)-D-ribulose 1-phosphate [RHEA:19989]
  Function: Catalyzes the interconversion of methylthioribose-1-phosphate (MTR-1-P) into methylthioribulose-1-phosphate (MTRu-1-P).
  Evidence for the pathway: by sequence model
